Ortholog: beta-mannan synthase
KEGG ortholog K13680
Symbol: CSLA
EC: 2.4.1.32

## Functional classification
KEGG Orthology (KO) > Brite Hierarchies > Protein families: metabolism > Glycosyltransferases
Enzymes > 2. Transferases > 2.4  Glycosyltransferases > 2.4.1  Hexosyltransferases > 2.4.1.32  glucomannan 4-beta-mannosyltransferase
Glycosyltransferases > Polysaccharide > Structural polysaccharide

## Genes in model organisms
Arabidopsis thaliana (thale cress): CSLA03, CSLA10, CSLA07, CSLA14, ATCSLA15, CSLA01, ATCSLA09, CSLA11, CSLA02
Oryza sativa japonica (Japanese rice): 136351380, 136355141, CSLA1, CSLA4, CSLA3, CSLA9, 4347925, 4348586

## Cross-references
GO: 0047259
TC: 4.D.3.1.10
CAZy: GT2

## References
Goubet F et al. AtCSLA7, a cellulose synthase-like putative glycosyltransferase, is important for pollen tube growth and embryogenesis in Arabidopsis. Plant Physiol 131:547-57 (2003) doi:10.1104/pp.014555
Liepman AH et al. Expression of cellulose synthase-like (Csl) genes in insect cells reveals that CslA family members encode mannan synthases. Proc Natl Acad Sci U S A 102:2221-6 (2005) doi:10.1073/pnas.0409179102
